Compressive force regulates GSK-3B in osteoclasts contributing to alveolar bone resorption during orthodontic tooth movement in vivo
Compressive force regulates GSK-3β in osteoclasts contributing to alveolar bone resorption during orthodontic tooth movement in vivo. Yan Liu, et al. Heliyon. 2022 Aug;8(8):e10379. PMC9433691, SF1

The GSK-3β/β-catenin signaling pathway participates in alveolar bone resorption and reconstruction on the pressure side. Concretely, the GSK-3β inhibitor can accelerate osteoclast formation on the pressure side, and activation of the GSK-3β/β-catenin signaling pathway is beneficial for orthodontic compressive force-induced bone reconstruction.

Candidate Homo sapiens genes, from OCR of the figure and alias matching: CTNNB1, APC, MMP9
